EC 1.3.7.4: phytochromobilin:ferredoxin oxidoreductase (BRENDA)
Reaction: (3Z)-phytochromobilin + 2 oxidized ferredoxin = biliverdin IXalpha + 2 reduced ferredoxin
Class: Oxidoreductases > Acting on the CH-CH group of donors > With an iron-sulfur protein as acceptor
Synonyms: 3Z-phytochromobilin:ferredoxin oxidoreductase, At3g09150, HT-HY2, HY2, PFB synthase, phytochromobilin synthase, PphiB synthase, ZMHy2
KEGG pathways: Biosynthesis of secondary metabolites; Porphyrin metabolism
MetaCyc pathways: phytochromobilin biosynthesis

Protein in Arabidopsis thaliana: HY2 (Q9SR43) [Frankenberg 2001, Kohchi 2001, Chiu 2010, Shin 2014]; studied in [Tu 2007, Tu 2008, Alvey 2011a, Alvey 2011b, Creff 2006]
Natural substrates and products in Arabidopsis thaliana: (3Z)-phytochromobilin + oxidized ferredoxin -> biliverdin IXa + reduced ferredoxin (biosynthesis of bilin pigments) [Frankenberg 2001]; biliverdin IXalpha + reduced ferredoxin -> (3Z)-phytochromobilin + oxidized ferredoxin [Chiu 2010, Alvey 2011b]; (3Z)-phytochromobilin + oxidized ferredoxin -> biliverdin IXalpha + reduced ferredoxin [Alvey 2011a]
Substrates and products in Arabidopsis thaliana: (3Z)-phytochromobilin + oxidized ferredoxin -> biliverdin IXa + reduced ferredoxin [Frankenberg 2001, Kohchi 2001]; biliverdin IXalpha + reduced ferredoxin -> (3Z)-phytochromobilin + oxidized ferredoxin (conserved surface-charged residues on HY2 and Arabidopsis ferredoxin AtFd2 are important in the protein-protein interaction as well as biliverdin reduction activity of HY2, mutational analysis, overview. The C12 propionate group of biliverdin is important for HY2-catalyzed biliverdin reduction) [Chiu 2010]
Cofactors in Arabidopsis thaliana: Ferredoxin [Kohchi 2001, Alvey 2011a, Alvey 2011b]; Ferredoxin (dependent) [Tu 2008]; Ferredoxin (one of the six Arabidopsis ferredoxins, AtFd2, is the preferred electron donor for HY2. Activity with ferredoxin AtFd2 mutants D78N, E81Q, E82Q, Y89F, R92Q, and D112N, overview) [Chiu 2010]
Metals and ions in Arabidopsis thaliana: Fe2+ (cofactor ferredoxin) [Chiu 2010]
Function in Arabidopsis thaliana: physiological function (HY2 synthesizes the open chain tetrapyrrole chromophore for light-sensing phytochromes. It catalyzes the double bond reduction of a heme-derived tetrapyrrole intermediate biliverdin IXalpha at the A-ring diene system) [Chiu 2010]; physiological function (plants utilize 3Z-phytochromobilin:ferredoxin oxidoreductase to reduce the diene system of the A ring of biliverdin IXalpha to form PthetaB) [Alvey 2011a]; evolution (synthesis of linear tetrapyrrole chromophores in cyanobacteria, algae, and plants, overview) [Alvey 2011b]; physiological function (Hy2 mutants display a long hypocotyl in white light. Mutant seedlings grown under continuous far-red light display a typical blind phenotype showing very long hypocotyls and closed cotyledons. When grown in short-day regime, wild-type bolts after having produced about 44 leaves whereas the null mutants flower after 18 to 20 leaves) [Creff 2006]
Localisation in Arabidopsis thaliana: chloroplast [Kohchi 2001, Shin 2014]
Source tissue in Arabidopsis thaliana: seedling [Kohchi 2001]
Variants in Arabidopsis thaliana: D116N (mutant still retains the ability of substrate binding, but with only 1.5% relative activity of wild type protein) [Tu 2008]; D146N (mutant completely loses catalytic activity and also the ability of biliverdin binding) [Tu 2008]; D256E (mutant retains only partial activity) [Tu 2008]; N133 (mutant produces only partial activity) [Tu 2008]; R252Q (mutant loses catalytic activity and the ability of substrate binding) [Tu 2008]; E110Q (site-directed mutagenesis, the mutant shows 321.7% of wild-type activity) [Chiu 2010]; E187Q (site-directed mutagenesis, the mutant shows 20.3% of wild-type activity) [Chiu 2010]; H259Q (site-directed mutagenesis, the mutant shows 123.4% of wild-type activity) [Chiu 2010]; K183Q (site-directed mutagenesis, the mutant shows 24.6% of wild-type activity) [Chiu 2010]; K255Q (site-directed mutagenesis, the mutant shows 11.7% of wild-type activity) [Chiu 2010]; K263Q (site-directed mutagenesis, the mutant shows 25.8% of wild-type activity) [Chiu 2010]; R200Q (site-directed mutagenesis, the mutant shows 12.5% of wild-type activity) [Chiu 2010]; R200Q/R264Q (site-directed mutagenesis, the mutant shows 11.9% of wild-type activity) [Chiu 2010]; R264Q (site-directed mutagenesis, the mutant shows 18.9% of wild-type activity) [Chiu 2010]
Molecular weight in Arabidopsis thaliana: 33400 Da (SDS-PAGE) [Frankenberg 2001]; 33000 Da (calculated from amino acid sequence, mature protein) [Kohchi 2001]; 38100 Da (calculated from amino acid sequence, precursor protein with putative N-terminal plastid transit peptide) [Kohchi 2001]
pH optimum in Arabidopsis thaliana: 8.5 (assay at) [Chiu 2010]
Temperature optimum in Arabidopsis thaliana: 25 °C (assay at) [Chiu 2010]
Cloning in Arabidopsis thaliana: wild type and mutant allels [Kohchi 2001]; expressed in Escherichia coli strain BL21 [Tu 2008]; recombinant functional expression of HT-HY2 in Escherichia coli with production of phytochromobilin, functional co-expression with cyanobacterial heme oxygenase, and the phycocyanin alpha-subunit, CpcA, from Synechocystis sp. PCC 6803 or Synechococcus sp. PCC 7002, and with the phycocyanin alpha-subunit phycocyanobilin lyase, CpcE/CpcF, or the phycoerythrocyanin alpha-subunit phycocyanobilin isomerizing lyase, PecE/PecF, from Noctoc sp. PCC 7120. Production levels of fluorescent pigments and chromophore analysis, overview [Alvey 2011a]; overexpression in Synechococcus sp. strain PCC 7002, from endogenous plasmid pAQ1 under the control of the Synechocystis sp. strain PCC 6803 cpcBA promoter, leads to overproduction of phytochromobilin, the cells show a phenotype only slightly less pigmented and blue-green than the wild-type, the strain producing phycobiliproteins carrying phytochromobilin grow much more slowly at low light intensity. Transformant colonies in which pcyA is inactivated in the HY2 overexpression background does not develop a chlorotic appearance, and segregation of the mutant and wild-type alleles is rapidly achieved [Alvey 2011b]; expression in Pichia pastoris [Shin 2014]
Purification in Arabidopsis thaliana: 90% homogeneity [Kohchi 2001]; HPLC Phenomenex Ultracarb reverse phase column chromatography [Tu 2007]; Superdex 200 gel filtration [Tu 2008]
Application in Arabidopsis thaliana: synthesis (production of full-length plant phytochrome assembled with phytochromobilin in Pichia pastoris by coexpressing apophytochromes and chromophore biosynthetic genes, heme oxygenase (HY1) and phytochromobilin oxidoreductase (HY2) from Arabidopsis thaliana. Mitochondria localization of the phytochromobilin biosynthetic genes increases the efficiency of holophytochrome biosynthesis) [Shin 2014]; biotechnology (transposon-based directed tagging strategy using maize Ds element generates a wide diversity of tagged and non-tagged alleles that can be used to generate allelic series or deletion of clustered genes) [Creff 2006]
Names used in Arabidopsis thaliana: HY2 [Tu 2007, Tu 2008, Chiu 2010, Alvey 2011a, Alvey 2011b, Shin 2014]; phytochromobilin synthase [Tu 2007, Tu 2008, Chiu 2010]; PphiB synthase [Tu 2007, Tu 2008]; 3Z-phytochromobilin:ferredoxin oxidoreductase [Alvey 2011a]; HT-HY2 [Alvey 2011a]; At3g09150 [Shin 2014]

Protein in Solanum lycopersicum: AUREA (Q588D6) (aurea is a mutant of phytochromobilin synthase) [Muramoto 2005]; A0A3Q7E952 (cultivar Micro-Tom) [Wu 2020]; AUREA (Q588D6) [Sugishima 2020]
Natural substrates and products in Solanum lycopersicum: biliverdin IXalpha + 2 reduced ferredoxin -> (3Z)-phytochromobilin + 2 oxidized ferredoxin [Wu 2020, Sugishima 2020]
Substrates and products in Solanum lycopersicum: biliverdin IXalpha + 2 reduced ferredoxin -> (3Z)-phytochromobilin + 2 oxidized ferredoxin (substrate binding structure analysis, overview) [Sugishima 2020]; two aspartic acid residues, Asp123 and Asp263, form hydrogen bonds with water molecules and are essential for the site-specific A-ring reduction of biliverdin. PPhiB synthase catalyzes the reduction of BV to produce 2(R), 3Z/E-PPhiB using reducing equivalents from ferredoxin. The 2,3,31,32-diene system of the A-ring is site-specifically reduced. The ZZZssa configurations of BV and PPhiB are displayed as observed in the present crystal structure [Sugishima 2020]
Cofactors in Solanum lycopersicum: Ferredoxin [Wu 2020]; heme (heme might play roles in adventitious roots initiation via long-distance transport from leaves to stems) [Wu 2020]; Ferredoxin (enzyme binding structure and interaction analysis) [Sugishima 2020]
Metals and ions in Solanum lycopersicum: Fe2+ (in cofactor ferrdoxin) [Wu 2020, Sugishima 2020]
Function in Solanum lycopersicum: malfunction (a recessive mutant, exhibiting highly enhanced submergence resistance, is identified. Phenotypical analyses show that this resistant to flooding (rf) mutant displays slightly chlorotic leaves and spontaneous initiation of adventitious roots (ARs) on stems. The mutation is mapped to the phytochromobilin synthase gene AUREA (AU), in which a single amino acid substitution from asparagine to tyrosine is found. Temporal coincidence of the two phenotypes is evidenced in the rf mutant: chlorosis and spontaneous AR formation, revealing that AU functions by maintaining heme homeostasis. Mutation of the AU gene appears to have minimal impact on tomato growth and fruit yield. The rf mutant is highly resistant to waterlogging in contrast to the wild-type, phenotypes, overview. Active HO-1 is necessary for the scion of rf to stimulate ARs in the stock of wild-type, but there is insufficient HO-1 in the wild-type hypocotyls to initiate AR primordium) [Wu 2020]; metabolism (enzyme phytochromobilin synthase function in the heme pathway in tetrapyrrole metabolism, overview) [Wu 2020]; physiological function (in addition to the classic function of the enzyme phytochromobilin synthase (gene AUREA, AU), in phytochrome and chlorophyll biogenesis in leaves, a role in mediating adventitious roots (AR) formation on stems is uncovered. Genetic evidence for the involvement of the AU-heme oxygenase-1-heme pathway in AR initiation is found in tomato. Dual roles of phytochromobilin synthase in chlorophyll synthesis and AR primordia initiation, overview. Communication between leaves and hypocotyls is responsible for AR initiation) [Wu 2020]; evolution (enzyme structure analysis and comparison, overview. PPhiB synthase is a member of the ferredoxin-dependent bilin reductase (FDBR) family. The FDBR family comprises several different but closely related proteins including phycocyanobilin: ferredoxin oxidoreductase (PcyA, EC 1.3.7.5), 15,16-dihydrobiliverdin:ferredoxin oxidoreductase (PebA, EC 1.3.7.2), phycoerythrobilin:ferredoxin oxidoreductase (PebB, EC 1.3.7.3), phycoerythrobilin synthase (PebS, EC 1.3.7.6), and PPhiB synthase (EC 1.3.7.4). These enzymes are widely distributed in oxygenic phototrophs) [Sugishima 2020]; the overall structure of tomato PPhiB synthase is similar to those of other ferredoxin-dependent bilin reductases (FDBRs), except for the addition of a long C-terminal loop and short helices. The C-terminal loop is part of the biliverdin-binding pocket and that two basic residues in the C-terminal loop form salt bridges with the propionate groups of biliverdin. The C-terminal loop is involved in the interaction with ferredoxin and biliverdin. The configuration of biliverdin bound to tomato PPhiB synthase differed from that of biliverdin ound to other FDBRs, and its orientation in PPhiB synthase is inverted relative to its orientation in the other FDBRs. Enzyme structure analysis and comparison, overview. Two aspartic acid residues, Asp123 and Asp263, form hydrogen bonds with water molecules and are essential for the site-specific A-ring reduction of biliverdin. Product release mechanism: PPhiB synthase-catalyzed stereospecific reduction produces 2(R)-PPhiB, which when bound to PPhiB synthase collides with the side chain of Val-121, releasing 2(R)-PPhiB from the synthase [Sugishima 2020]
Function in Solanum lycopersicum: physiological function (PPhiB synthase is a ferredoxin-dependent bilin reductase (FDBR) that catalyzes the site-specific reduction of bilins, which are sensory and photosynthesis pigments, and produces phytochromobilin (PPhiB) from biliverdin, a heme-derived linear tetrapyrrole pigment. Phytochromobilin is a red/far-red light sensory pigment in plant phytochrome) [Sugishima 2020]
Expression in Solanum lycopersicum: up-regulated (HO-1 activity positively impacts AR abundance) [Wu 2020]
Source tissue in Solanum lycopersicum: leaf [Wu 2020]; root (adventitious roots on stems, primordia) [Wu 2020]; seedling [Wu 2020]; stem [Wu 2020]
Variants in Solanum lycopersicum: the flooding (rf) mutation is analysed in the tomato gene AUREA (AU), it not only led to leaf chlorosis but also causes the spontaneous formation of adventitious roots (ARs) on stems. Under flooding stress, au mutants extensively form ARs along the stem, while wild-type plants produce ARs only at the root-shoot junction. After submergence for 7 days, the resistant to flooding (rf) mutants show higher sensitivity to flooding regarding AR initiation compared to wild-type. Mutation of the AU gene appears to have minimal impact on tomato growth and fruit yield. The flooding resistance of rf mutants mainly results from the accumulation of heme and enhanced HO-1 activity, both of which function in the phytochrome synthesis pathway. In addition, the exchange of substances, including heme, between leaves and stems accounts for AR formation on stems [Wu 2020]; D123N (site-directed mutagenesis, the mutated enzyme retains biliverdin IXalpha binding activity and radical formation activity, whereas the PPhiB formation activity is negligible) [Sugishima 2020]; D263N (site-directed mutagenesis, the mutated enzyme retains biliverdin IXalpha binding activity and radical formation activity, whereas the PPhiB formation activity is negligible) [Sugishima 2020]; V121A (site-directed mutagenesis, single-turnover analysis demonstrates that the V121A mutated protein is slightly slower, although it produces 3Z/E-PPhiB on wild-type level, whereas no activity is detected in the V121A mutated protein in the steady-state analysis) [Sugishima 2020]
pH optimum in Solanum lycopersicum: 8 (assay at) [Sugishima 2020]
Temperature optimum in Solanum lycopersicum: 20 °C (assay at) [Sugishima 2020]
Crystal structure in Solanum lycopersicum: purified recombinant wild-type and selenomethionine-labeled phytochromobilin synthase in complex with substrate biliverdin IXalpha, sitting drop vapor diffusion method, mixing of protein in 150 mM KCl, and 20 mM Tris-HCl, pH 7.4, with reservoir solution, at 4°C. Tiny needle-shaped crystals of the BV-PPhiB synthase complex are obtained with a reservoir solution containing 20% w/v PEG 8000, 0.1 M Tris-HCl, pH 8.5, and 0.2 M MgCl2. Isomorphous crystals are also obtained with a reservoir solution containing 30% w/v PEG 4000, 0.1 M Tris-HCl, pH 8.5, and 0.2 M MgCl2, X-ray diffraction structure determination and analysis at 1.95-2.2 A resolution [Sugishima 2020]
Cloning in Solanum lycopersicum: gene AUREA (AU), quantitative real-time RT-PCR enzyme expression analysis in wild-type and mutant seedlings [Wu 2020]; recombinant overexpression of His-tagged enzyme in Escherichia coli strain BL21(DE3) [Sugishima 2020]
Purification in Solanum lycopersicum: recombinant His-tagged enzyme from Escherichia coli strain BL21(DE3) by nickel affinity chromatography, anion exchange chromatography, and gel filtration. The PPhiB synthase monomer is contained in the major peak of anion-exchange chromatography, and the PPhiB synthase homodimer in the minor peak, for purification, the monomeric major peak fraction is used [Sugishima 2020]
Application in Solanum lycopersicum: biotechnology (the flooding (rf) mutation identified may provide a target for biotechnological renovation of tomato germplasm in future breeding) [Wu 2020]
Names used in Solanum lycopersicum: AUREA [Wu 2020]; phytochromobilin synthase [Wu 2020, Sugishima 2020]; PphiB synthase [Wu 2020, Sugishima 2020]; Solyc01 g008930 [Wu 2020]

Protein in Cucumis sativus: cucumber [Terry 1991]; A0A0A0LXG3 [Hu 2021]
Natural substrates and products in Cucumis sativus: (3Z)-phytochromobilin + oxidized ferredoxin -> biliverdin IXa + reduced ferredoxin [Terry 1991]; biliverdin IXalpha + 2 reduced ferredoxin -> (3Z)-phytochromobilin + 2 oxidized ferredoxin [Hu 2021]
Substrates and products in Cucumis sativus: biliverdin IXalpha + 2 reduced ferredoxin -> (3Z)-phytochromobilin + 2 oxidized ferredoxin [Hu 2021]
Cofactors in Cucumis sativus: Ferredoxin [Hu 2021]
Metals and ions in Cucumis sativus: Fe2+ in cofactor ferrdoxin [Hu 2021]
Activators (+) in Cucumis sativus: ATP (stimulates at 1 mM) [Terry 1991]; NADPH regenerating system with glucose-6-phosphate and glucose-6-phosphate dehydrogenase stimulates [Terry 1991]; NADH (stimulates slightly at 1 mM) [Terry 1991]; NADPH (stimulates slightly at 1 mM) [Terry 1991]
Specific activity in Cucumis sativus: 0.0000004 µmol/min/mg (in etiolated plastids) [Terry 1991]; 0.0000011 µmol/min/mg (specific activity of plastid protein) [Terry 1991]
Function in Cucumis sativus: evolution phylogenetic analysis of CsHY2 homologues from different plants [Hu 2021]; malfunction the long hypocotyl mutant C1238 is identified from an EMS-induced mutagenesis population of the cucumber inbred line CCMC with normal hypocotyl and green leaves. The mutant C1238 exhibits apparently elongated hypocotyl and yellow-green leaves at the seedling stage [Hu 2021]; physiological function the CsHY2 protein plays a role in the chloroplast, which is consistent with the plastid localization of PPhiB synthesis and the RNA-seq data, suggesting that tetrapyrrole chromophore biosynthesis and chlorophyll metabolism are mainly in the chloroplast in Cucumis sativus Cucumis sativus [Hu 2021]
Localisation in Cucumis sativus: plastid (etiolated) [Terry 1991]; chloroplast the CsHY2 protein sequence contains an N-terminal chloroplast transit peptide (cTP) [Hu 2021]
Source tissue in Cucumis sativus: seedling [Terry 1991, Hu 2021]; hypocotyl [Hu 2021]; spatiotemporal expression patterns of CsHY2 [Hu 2021]
Variants in Cucumis sativus: identification of elongated hypocotyl-1 (elh1) mutant C1238, comparison of mutant seedlings with wild-type CCMC seedlings, phenotype, overview. Analysis of the effect of CsHY2 mutation on the function of phys, the expression dynamics of cucumber PHYs genes (CsPHYA1, CsPHYA2, CsPHYB, CsPHYC, and CsPHYE). The 35S:CsHY2-EGFP plasmid construct is transformed into Agrobacterium tumefaciens strain GV3101. Arabidopsis hy2-1 recessive homozygous mutants are transformed and the phenotype is analyzed. The expression level of CsHY2 in mutant is the highest in male and female flowers, followed in order by stem, true leaves, root, cotyledon, and fruit. There is no significant difference in CsHY2 expression in all these organs except cotyledons, true leaves, and stem between wild-type and mutant elh1 [Hu 2021]
Cloning in Cucumis sativus: gene CsHY2, genotyping, several segregating populations qre employed by crossing C1238 with the original parental line CCMC, the American pickling cucumber line Gy14 and the North China fresh marker type cucumber line 9930, respectively. For linkage mapping and cloning of the elh1 gene, F2 populations are derived from the C1238×9930 F1 and C1238×Gy14 F1 plants, respectively. Quantitative real-time PCR enzyme expression analysis. Phylogenetic analysis of CsHY2 homologues from different plants. Linkage mapping of the elh1 locus [Hu 2021]
Names used in Cucumis sativus: Csa_1G616870 [Hu 2021]; CsHY2 [Hu 2021]; HY2 protein [Hu 2021]; phytochromobilin synthase [Hu 2021]; PphiB synthase [Hu 2021]

Protein in Avena sativa: oat [McDowell 2001]
Substrates and products in Avena sativa: (3Z)-phytochromobilin + oxidized ferredoxin -> biliverdin IXa + reduced ferredoxin [McDowell 2001]; biliverdin IXalpha + reduced ferredoxin <=> (3Z)-phytochromobilin + oxidized ferredoxin [McDowell 2001]
Cofactors in Avena sativa: Ferredoxin (2Fe-2S) [McDowell 2001]
KM in Avena sativa: sub-micromolar Km for biliverdin IXa [McDowell 2001]; 0.0012 mM for reduced ferredoxin (Porphyra umbilicalis ferredoxin) [McDowell 2001]; 0.0035 mM for reduced ferredoxin (Spinacia oleracea ferredoxin) [McDowell 2001]
kcat in Avena sativa: 1.67 s-1 for biliverdin IXa (above) [McDowell 2001]
Localisation in Avena sativa: etioplast [McDowell 2001]
Source tissue in Avena sativa: seedling [McDowell 2001]
Subunits in Avena sativa: monomer (1 * 29000, SDS-PAGE) [McDowell 2001]
Molecular weight in Avena sativa: 29000 Da (SDS-PAGE) [McDowell 2001]
pH optimum in Avena sativa: 7.3 (assay at) [McDowell 2001]
Temperature optimum in Avena sativa: 28 °C (assay at) [McDowell 2001]
Purification in Avena sativa: 50000fold [McDowell 2001]

Protein in Zea mays: studied in [Sawers 2004]
Natural substrates and products in Zea mays: biliverdin IXalpha + reduced ferredoxin -> (3Z)-phytochromobilin + oxidized ferredoxin [Sawers 2004]
Localisation in Zea mays: plastid [Sawers 2004]
Cloning in Zea mays: expression in Nicotiana plumbaginifolia and Escherichia coli [Sawers 2004]
Purification in Zea mays: recombinant ZmHy2 [Sawers 2004]
Names used in Zea mays: ZMHy2 [Sawers 2004]

Protein in Escherichia coli: studied in [Mukougawa 2006]
Cloning in Escherichia coli: development of a system to produce phytochromobilin in Escherichia coli by coexpression of heme oxygenase and phytochromobilin:ferredoxin oxidoreductase in a single operon in conjunction with apophytochrome using two compatible plasmids [Mukougawa 2006]

References:
[Frankenberg 2001] Frankenberg, N.; Mukougawa, K.; Kohchi, T.; Lagarias, J.C. Functional genomic analysis of the HY2 family of ferredoxin-dependent bilin reductases from oxygenic photosynthetic organisms (2001), Plant Cell, 13, 965-978.
[Kohchi 2001] Kohchi, T.; Mukougawa, K.; Frankenberg, N.; Masuda, M.; Yokota, A.; Lagarias, J.C. The Arabidopsis hy2 gene encodes phytochromobilin synthase, a ferredoxin-dependent biliverdin reductase (2001), Plant Cell, 13, 425-436.
[McDowell 2001] McDowell, M.T.; Lagarias, J.C. Purification and biochemical properties of phytochromobilin synthase from etiolated oat seedlings (2001), Plant Physiol., 126, 1546-1554.
[Terry 1991] Terry, M.J.; Lagarias, J.C. Holophytochrome assembly. Coupled assay for phytochromobilin synthase in organello (1991), J. Biol. Chem., 266, 22215-22221.
[Sawers 2004] Sawers, R.J.; Linley, P.J.; Gutierrez-Marcos, J.F.; Delli-Bovi, T.; Farmer, P.R.; Kohchi, T.; Terry, M.J.; Brutnell, T.P. The Elm1 (ZmHy2) gene of maize encodes a phytochromobilin synthase (2004), Plant Physiol., 136, 2771-2781.
[Mukougawa 2006] Mukougawa, K.; Kanamoto, H.; Kobayashi, T.; Yokota, A.; Kohchi, T. Metabolic engineering to produce phytochromes with phytochromobilin, phycocyanobilin, or phycoerythrobilin chromophore in Escherichia coli (2006), FEBS Lett., 580, 1333-1338.
[Muramoto 2005] Muramoto, T.; Kami, C.; Kataoka, H.; Iwata, N.; Linley, P.J.; Mukougawa, K.; Yokota, A.; Kohchi, T. The tomato photomorphogenetic mutant, aurea, is deficient in phytochromobilin synthase for phytochrome chromophore biosynthesis (2005), Plant Cell Physiol., 46, 661-665.
[Tu 2007] Tu, S.L.; Rockwell, N.C.; Lagarias, J.C.; Fisher, A.J. Insight into the radical mechanism of phycocyanobilin-ferredoxin oxidoreductase (PcyA) revealed by X-ray crystallography and biochemical measurements (2007), Biochemistry, 46, 1484-1494.
[Tu 2008] Tu, S.L.; Chen, H.C.; Ku, L.W. Mechanistic studies of the phytochromobilin synthase HY2 from Arabidopsis (2008), J. Biol. Chem., 283, 27555-27564.
[Chiu 2010] Chiu, F.Y.; Chen, Y.R.; Tu, S.L. Electrostatic interaction of phytochromobilin synthase and ferredoxin for biosynthesis of phytochrome chromophore (2010), J. Biol. Chem., 285, 5056-5065.
[Alvey 2011a] Alvey, R.M.; Biswas, A.; Schluchter, W.M.; Bryant, D.A. Attachment of noncognate chromophores to CpcA of Synechocystis sp. PCC 6803 and Synechococcus sp. PCC 7002 by heterologous expression in Escherichia coli (2011), Biochemistry, 50, 4890-4902.
[Alvey 2011b] Alvey, R.M.; Biswas, A.; Schluchter, W.M.; Bryant, D.A. Effects of modified phycobilin biosynthesis in the cyanobacterium Synechococcus sp. strain PCC 7002 (2011), J. Bacteriol., 193, 1663-1671.
[Shin 2014] Shin, A.Y.; Han, Y.J.; Song, P.S.; Kim, J.I. Expression of recombinant full-length plant phytochromes assembled with phytochromobilin in Pichia pastoris (2014), FEBS Lett., 588, 2964-2970 .
[Creff 2006] Creff, A.; L้onard, B.; Desnos, T. Targeted Ds-tagging strategy generates high allelic diversity at the Arabidopsis HY2 locus (2006), Plant Mol. Biol., 61, 603-613 .
[Wu 2020] Wu, J.; Cheng, J.; Xu, C.; Qi, S.; Sun, W.; Wu, S. AUREA maintains the balance between chlorophyll synthesis and adventitious root formation in tomato (2020), Hortic. Res., 7, 166 .
[Sugishima 2020] Sugishima, M.; Wada, K.; Fukuyama, K.; Yamamoto, K. Crystal structure of phytochromobilin synthase in complex with biliverdin IXalpha, a key enzyme in the biosynthesis of phytochrome (2020), J. Biol. Chem., 295, 771-782 .
[Hu 2021] Hu, L.; Liu, P.; Jin, Z.; Sun, J.; Weng, Y.; Chen, P.; Du, S.; Wei, A.; Li, Y. A mutation in CsHY2 encoding a phytochromobilin (P?B) synthase leads to an elongated hypocotyl 1(elh1) phenotype in cucumber (Cucumis sativus L.) (2021), Theor. Appl. Genet., 134, 2639-2652 .